MNXR195277: reaction in the MetaNetX namespace

Reaction: Spike glycoprotein (MNXM1137275) + m336 diabody-pep (MNXM1137553) = Receptor-inhibitor complex (MNXM1137548)
Not balanced or not checked.
Compounds:
- Spike glycoprotein (MNXM1137275; sabiorkM:31598)
- m336 diabody-pep (MNXM1137553; sabiorkM:32392)
- Receptor-inhibitor complex (MNXM1137548; sabiorkM:32387)

The same reaction in each source database:
- SABIO-RK 15915: Spike glycoprotein + m336 diabody-pep = Receptor-inhibitor complex
